Relations of Homo sapiens CTP(4-) in Recon X, through Pathway Commons
Pathway Commons derived these pairs by rule from the database's reactions. Any PMIDs belong to those reactions, and may not test the pair.

CTP(4-) is produced from CDP(3-) [PMID 131802, 193556, 1009117, 1810251, 1851158, 2987258 and 15 more]; CMP-N-glycoloyl-beta-neuraminate(2-) [PMID 422125, 1577759, 4288894, 4803836, 9689047]; D-tagatofuranose 1,6-bisphosphate(4-) [PMID 131802, 193556, 1810251, 2987258, 6091737]; L-glutamine; UDP(3-) [PMID 1851158, 9488696, 10462544, 10799505, 11277919, 11912132 and 3 more]; UTP(4-) [PMID 10899599, 16179339, 16820675]; ammonium; dCDP(3-) [PMID 1851158, 9488696, 10462544, 10799505, 11277919, 11912132 and 3 more]; dCTP [PMID 6121703, 8074691]; phosphoenolpyruvate [PMID 1009117, 7154942]; thioredoxin disulfide [PMID 6121703, 8074691].
CTP(4-) is used to produce ATP(4-) [PMID 1851158, 7050910, 9099850, 9488696, 10799505, 11277919 and 3 more]; CDP(3-) [PMID 131802, 193556, 1810251, 1851158, 2987258, 6091737 and 25 more]; CDP-choline [PMID 9593753]; CDP-diacylglycerol(2-) [PMID 3718705, 8380172, 9407135]; CDP-ethanolamine(1-) [PMID 9083101, 18583706]; CMP-2-aminoethylphosphonate; CMP-2-trimethylaminoethylphosphonate; CMP-N-acetyl-beta-neuraminate(2-) [PMID 9689047, 11602804]; CMP-N-glycoloyl-beta-neuraminate(2-) [PMID 422125, 1577759, 4288894, 4803836, 9689047]; D-tagatofuranose 1,6-bisphosphate(4-) [PMID 131802, 193556, 1810251, 2987258, 6091737]; N-[(R)-4-phosphonatopantothenoyl]-L-cysteinate(3-) [PMID 11923312, 12906824, 15893380]; UDP(3-) [PMID 1851158, 8995405, 9364474, 9488696, 9556635, 10462544 and 14 more]; cytidine 5'-monophosphate(2-) [PMID 11923312, 12906824, 15893380]; dCDP(3-) [PMID 1851158, 9488696, 10462544, 10799505, 11277919, 11912132 and 3 more]; dCTP [PMID 6121703, 8074691]; dolichyl phosphate(2-) [PMID 12213788, 17273964]; thioredoxin disulfide [PMID 6121703, 8074691].
CTP(4-) reacts with (2-aminoethyl)phosphonic acid; (R)-4'-phosphonatopantothenate(3-) [PMID 11923312, 12906824, 15893380]; 2'-deoxycytosine 5'-monophosphate(2-) [PMID 10462544, 11912132]; 2-trimethylaminoethylphosphonic acid; ADP [PMID 7050910, 9099850]; D-tagatofuranose 6-phosphate(2-) [PMID 131802, 193556, 1810251, 2987258, 6091737]; L-cysteine [PMID 11923312, 12906824, 15893380]; N-acetylneuraminate [PMID 9689047, 11602804]; N-glycoloylneuraminate [PMID 422125, 1577759, 4288894, 4803836, 9689047]; O-phosphonatoethanaminium(1-); choline phosphate(1-); cytidine 5'-monophosphate(2-) [PMID 10462544, 11912132]; dolichol [PMID 12213788, 17273964, 22242004]; phosphatidate(2-) [PMID 3718705, 8380172, 9407135]; thioredoxin dithiol [PMID 6121703, 8074691]; uridine 5'-monophosphate(2-) [PMID 10462544, 11912132].